Increase, transcription of the dopamine transporter (SLC6A3) gene
Key event 2380, AOP-Wiki

Level of organisation: Molecular
Upstream events: Disruption of the regulatory function of dopamine signaling components.
Downstream events: Increase, Dopaminergic activity

Part of:
- Behavioral abnormalities due to increased expression of dopamine transporter and receptor-related genes (AOP 611, as key event)